Pathway figure: Soy Phospholipids Exert a Renoprotective Effect by Inhibiting the Nuclear Factor Kappa B Pathway in Macrophages
Paper: Soy Phospholipids Exert a Renoprotective Effect by Inhibiting the Nuclear Factor Kappa B Pathway in Macrophages. Satoshi Ohta, et al. Metabolites. 2022 Apr;12(4):330. PMC9031346, F9
Possible Homo sapiens genes, matched automatically to the figure's text: IRF6, TLR4, RELA, SYT1, GORASP1, WNK1, CD40, ARHGEF7, ASCC1, H3P40, IL18, CCL2, IL1B

Caption: Putative roles of PLs and GS in kidney disease. Schematic illustration of the mechanisms of PLs and GS in renal inflammation. SPIEE contains PLs and GS. PLs suppress IL-1β expression by inhibiting the NF-κB pathway in Mφ and suppress MCP-1 expression in Mφ, and GS suppresses MCP-1 expression in renal tubules and Mφ. Suppression of the renal inflammatory cycle through these actions is considered to contribute to the slowing down of nephropathy progression.
